Organism: Bos taurus
Source: CORUM
Cell line: heart muscle
Purification: blue native page
Reference: PMID 10775262

Subunits (68):
- NDUFB1 (NADH:ubiquinone oxidoreductase subunit B1): NADH dehydrogenase [ubiquinone] 1 beta subcomplex subunit 1
- NDUFB5 (NADH:ubiquinone oxidoreductase subunit B5): NADH dehydrogenase [ubiquinone] 1 beta subcomplex subunit 5, mitochondrial
- NDUFAB1 (NADH:ubiquinone oxidoreductase subunit AB1): Acyl carrier protein, mitochondrial
- NDUFB3 (NADH:ubiquinone oxidoreductase subunit B3): NADH dehydrogenase [ubiquinone] 1 beta subcomplex subunit 3
- ND4L (NADH dehydrogenase subunit 4L): NADH-ubiquinone oxidoreductase chain 4L
- NDUFB4 (NADH:ubiquinone oxidoreductase subunit B4): NADH dehydrogenase [ubiquinone] 1 beta subcomplex subunit 4
- COX7C (cytochrome c oxidase subunit 7C): Cytochrome c oxidase subunit 7C, mitochondrial
- NDUFS3 (NADH:ubiquinone oxidoreductase core subunit S3): NADH dehydrogenase [ubiquinone] iron-sulfur protein 3, mitochondrial
- COX4I1 (cytochrome c oxidase subunit 4I1): Cytochrome c oxidase subunit 4 isoform 1, mitochondrial
- NDUFS2 (NADH:ubiquinone oxidoreductase core subunit S2): NADH dehydrogenase [ubiquinone] iron-sulfur protein 2, mitochondrial
- NDUFA9 (NADH:ubiquinone oxidoreductase subunit A9): NADH dehydrogenase [ubiquinone] 1 alpha subcomplex subunit 9, mitochondrial
- NDUFA2 (NADH:ubiquinone oxidoreductase subunit A2): NADH dehydrogenase [ubiquinone] 1 alpha subcomplex subunit 2
- UQCRQ (ubiquinol-cytochrome c reductase complex III subunit VII): Cytochrome b-c1 complex subunit 8
- COX5A (cytochrome c oxidase subunit 5A): Cytochrome c oxidase subunit 5A, mitochondrial
- NDUFS7 (NADH:ubiquinone oxidoreductase core subunit S7): NADH dehydrogenase [ubiquinone] iron-sulfur protein 7, mitochondrial
- NDUFA12 (NADH:ubiquinone oxidoreductase subunit A12): NADH dehydrogenase [ubiquinone] 1 alpha subcomplex subunit 12
- COX8B (cytochrome c oxidase subunit 8B): Cytochrome c oxidase subunit 8B, mitochondrial
- NDUFB10 (NADH:ubiquinone oxidoreductase subunit B10): NADH dehydrogenase [ubiquinone] 1 beta subcomplex subunit 10
- ND2 (NADH dehydrogenase subunit 2): NADH-ubiquinone oxidoreductase chain 2
- NDUFA6 (NADH:ubiquinone oxidoreductase subunit A6): NADH dehydrogenase [ubiquinone] 1 alpha subcomplex subunit 6
- MT-ND1: NADH-ubiquinone oxidoreductase chain 1
- COX6B1 (cytochrome c oxidase subunit 6B1): Cytochrome c oxidase subunit 6B1
- CYC1 (cytochrome c1): Cytochrome c1, heme protein, mitochondrial
- UQCR10 (ubiquinol-cytochrome c reductase, complex III subunit X): Cytochrome b-c1 complex subunit 9
- NDUFB6 (NADH:ubiquinone oxidoreductase subunit B6): NADH dehydrogenase [ubiquinone] 1 beta subcomplex subunit 6
- ND3 (NADH dehydrogenase subunit 3): NADH-ubiquinone oxidoreductase chain 3
- MT-CO1: Cytochrome c oxidase subunit 1
- NDUFC1 (NADH:ubiquinone oxidoreductase subunit C1): NADH dehydrogenase [ubiquinone] 1 subunit C1, mitochondrial
- UQCRFS1 (ubiquinol-cytochrome c reductase, Rieske iron-sulfur polypeptide 1): Cytochrome b-c1 complex subunit Rieske, mitochondrial
- UQCR11 (ubiquinol-cytochrome c reductase, complex III subunit XI): Cytochrome b-c1 complex subunit 10
- UQCRC2 (ubiquinol-cytochrome c reductase core protein 2): Cytochrome b-c1 complex subunit 2, mitochondrial
- NDUFA8 (NADH:ubiquinone oxidoreductase subunit A8): NADH dehydrogenase [ubiquinone] 1 alpha subcomplex subunit 8
- CYTB (cytochrome b): Cytochrome b
- UQCRB (ubiquinol-cytochrome c reductase binding protein): Cytochrome b-c1 complex subunit 7
- NDUFS6 (NADH:ubiquinone oxidoreductase subunit S6): NADH dehydrogenase [ubiquinone] iron-sulfur protein 6, mitochondrial
- NDUFA1 (NADH:ubiquinone oxidoreductase subunit A1): NADH dehydrogenase [ubiquinone] 1 alpha subcomplex subunit 1
- UQCRH (ubiquinol-cytochrome c reductase hinge protein): Cytochrome b-c1 complex subunit 6, mitochondrial
- NDUFS8 (NADH:ubiquinone oxidoreductase core subunit S8): NADH dehydrogenase [ubiquinone] iron-sulfur protein 8, mitochondrial
- COX5B (cytochrome c oxidase subunit 5B): Cytochrome c oxidase subunit 5B, mitochondrial
- NDUFB8 (NADH:ubiquinone oxidoreductase subunit B8): NADH dehydrogenase [ubiquinone] 1 beta subcomplex subunit 8, mitochondrial
- NDUFB7 (NADH:ubiquinone oxidoreductase subunit B7): NADH dehydrogenase [ubiquinone] 1 beta subcomplex subunit 7
- MT-ND5: NADH-ubiquinone oxidoreductase chain 5
- NDUFA11 (NADH:ubiquinone oxidoreductase subunit A11): NADH dehydrogenase [ubiquinone] 1 alpha subcomplex subunit 11
- NDUFV2 (NADH:ubiquinone oxidoreductase core subunit V2): NADH dehydrogenase [ubiquinone] flavoprotein 2, mitochondrial
- COX6C (cytochrome c oxidase subunit 6C): Cytochrome c oxidase subunit 6C
- COX7A2 (cytochrome c oxidase subunit 7A2): Cytochrome c oxidase subunit 7A2, mitochondrial
- NDUFS1 (NADH:ubiquinone oxidoreductase core subunit S1): NADH-ubiquinone oxidoreductase 75 kDa subunit, mitochondrial
- NDUFA13 (NADH:ubiquinone oxidoreductase subunit A13): NADH dehydrogenase [ubiquinone] 1 alpha subcomplex subunit 13
- NDUFB9 (NADH:ubiquinone oxidoreductase subunit B9): NADH dehydrogenase [ubiquinone] 1 beta subcomplex subunit 9
- COXFA4 (cytochrome c oxidase associated subunit FA4): Cytochrome c oxidase subunit NDUFA4
- NDUFA10 (NADH:ubiquinone oxidoreductase subunit A10): NADH dehydrogenase [ubiquinone] 1 alpha subcomplex subunit 10, mitochondrial
- NDUFA7 (NADH:ubiquinone oxidoreductase subunit A7): NADH dehydrogenase [ubiquinone] 1 alpha subcomplex subunit 7
- NDUFV1 (NADH:ubiquinone oxidoreductase core subunit V1): NADH dehydrogenase [ubiquinone] flavoprotein 1, mitochondrial
- NDUFA3 (NADH:ubiquinone oxidoreductase subunit A3): NADH dehydrogenase [ubiquinone] 1 alpha subcomplex subunit 3
- NDUFS4 (NADH:ubiquinone oxidoreductase subunit S4): NADH dehydrogenase [ubiquinone] iron-sulfur protein 4, mitochondrial
- NDUFC2 (NADH:ubiquinone oxidoreductase subunit C2): NADH dehydrogenase [ubiquinone] 1 subunit C2
- UQCRC1 (ubiquinol-cytochrome c reductase core protein 1): Cytochrome b-c1 complex subunit 1, mitochondrial
- MT-CO3: Cytochrome c oxidase subunit 3
- COX6A1 (cytochrome c oxidase subunit 6A1): Cytochrome c oxidase subunit 6A1, mitochondrial
- NDUFS5 (NADH:ubiquinone oxidoreductase subunit S5): NADH dehydrogenase [ubiquinone] iron-sulfur protein 5
- COX7B (cytochrome c oxidase subunit 7B): Cytochrome c oxidase subunit 7B, mitochondrial
- ND6 (NADH dehydrogenase subunit 6): NADH-ubiquinone oxidoreductase chain 6
- ND4 (NADH dehydrogenase subunit 4): NADH-ubiquinone oxidoreductase chain 4
- NDUFB2 (NADH:ubiquinone oxidoreductase subunit B2): NADH dehydrogenase [ubiquinone] 1 beta subcomplex subunit 2, mitochondrial
- COX2 (cytochrome c oxidase subunit II): Cytochrome c oxidase subunit 2
- NDUFV3 (NADH:ubiquinone oxidoreductase subunit V3): NADH dehydrogenase [ubiquinone] flavoprotein 3, mitochondrial
- NDUFB11 (NADH:ubiquinone oxidoreductase subunit B11): NADH dehydrogenase [ubiquinone] 1 beta subcomplex subunit 11, mitochondrial
- NDUFA5 (NADH:ubiquinone oxidoreductase subunit A5): NADH dehydrogenase [ubiquinone] 1 alpha subcomplex subunit 5

Complex: Respiratory chain supercomplex (complex I, III, IV), mitochondrial, heart
Complex I is the first multiprotein complex of the OXPHOS system and participates in the formation of a proton gradient across the inner mitochondrial membrane coupled to transfer of electrons from NADH to ubiquinone.The complete respiratory chain supercomplex consists of:1: complex I = NADH dehydrogenase, mitochondrial2: complex III = bc1-complex, mitochondrial3: complex IV = cytochrome c oxidase, mitochondrialThe stoichiometric association of complexes within the supercomplex varies:complex I was found as monomer,complex III was found as dimer,complex IV was absent or present as monomer, dimer, or trimer;PMID:16782043 predicts the following supercomplex model:complex I: monomercomplex II: dimercomplex IV: tetramerAdditionally the authors present a model for a higher supramolecular association of respirasomes into a "respiratory string".
Synonyms: Respirasome
Functions: hydrogen transport; respiratory electron transport chain; mitochondrial inner membrane; oxidative phosphorylation
